Equation: an archaeal dolichyl alpha-D-glucosyl phosphate + UDP-alpha-D-glucuronate = an archaeal dolichyl beta-D-glucuronosyl-(1->4)-alpha-D-glucosyl phosphate + UDP + H(+)
Left side:
- an archaeal dolichyl alpha-D-glucosyl phosphate: POLYMER:14396; formula C26H48O9P(C5H8)n, charge (-1)(0)n; polymer of CHEBI:139561
- UDP-alpha-D-glucuronate [UDP-α-D-glucuronate(3−)]: CHEBI:58052; formula C15H19N2O18P2, charge -3; SMILES O=C([O-])[C@H]1O[C@H](OP(=O)([O-])OP(=O)([O-])OC[C@H]2O[C@@H](n3ccc(=O)[nH]c3=O)[C@H](O)[C@@H]2O)[C@H](O)[C@@H](O)[C@@H]1O
Right side:
- an archaeal dolichyl beta-D-glucuronosyl-(1->4)-alpha-D-glucosyl phosphate: POLYMER:14397; formula C32H55O15P(C5H8)n, charge (-2)(0)n; polymer of CHEBI:139562
- UDP [UDP(3−)]: CHEBI:58223; formula C9H11N2O12P2, charge -3; SMILES O=c1ccn([C@@H]2O[C@H](COP(=O)([O-])OP(=O)([O-])[O-])[C@@H](O)[C@H]2O)c(=O)[nH]1
- H(+) [hydron]: CHEBI:15378; formula H, charge 1; SMILES [H+]
Status: approved, chemically balanced.
Specific form of: alcohol glucuronate acceptor + UDP-alpha-D-glucuronate = a beta-D-glucuronoside + UDP + H(+) (RHEA:63692)

Enzymes curated in Swiss-Prot (1 proteins, 1 organisms):
- Haloferax volcanii (strain ATCC 29605 / DSM 3757 / JCM 8879 / NBRC 14742 / NCIMB 2012 / VKM B-1768 / DS2) (Halobacterium volcanii): aglG (D4GYH3; physiological direction left-to-right; curator inference; PMID:28809486)

Literature: PMID:28809486, PMID:18631242

Enzyme classification: EC 2.4.1.356, glucosyl-dolichyl phosphate glucuronosyltransferase
Gene Ontology function: GO:0015020 glucuronosyltransferase activity
Cross-references: MetaCyc RXN-16599; KEGG R12100
Rhea entry RHEA:56160.
